MNXR166726: reaction in the MetaNetX namespace

Reaction: reduced [NADPH--hemoprotein reductase] (MNXM1090405) + 11alpha-hydroxy-beta-amyrin (MNXM1371462) + O2 (MNXM735438) = oxidized [NADPH--hemoprotein reductase] (MNXM1090406) + 11-oxo-beta-amyrin (MNXM1371460) + 2 H2O (WATER)
Not balanced or not checked.
Compounds:
- reduced [NADPH--hemoprotein reductase] (MNXM1090405; rheaG:11964)
- 11alpha-hydroxy-beta-amyrin (MNXM1371462; chebi:63177), C30H50O2, charge 0, SMILES CC1(C)CC[C@]2(C)CC[C@]3(C)C(=C[C@@H](O)[C@@H]4[C@@]5(C)CC[C@H](O)C(C)(C)[C@@H]5CC[C@]43C)[C@@H]2C1
- O2 (MNXM735438; chebi:15379), O2, charge 0, SMILES O=O
- oxidized [NADPH--hemoprotein reductase] (MNXM1090406; rheaG:11965)
- 11-oxo-beta-amyrin (MNXM1371460; chebi:63184), C30H48O2, charge 0, SMILES CC1(C)CC[C@]2(C)CC[C@]3(C)C(=CC(=O)[C@@H]4[C@@]5(C)CC[C@H](O)C(C)(C)[C@@H]5CC[C@]43C)[C@@H]2C1
- H2O (WATER; mnx:WATER), H2O, charge 0, SMILES [H]O[H]

The same reaction in each source database:
- Rhea 31719: 11alpha-hydroxy-beta-amyrin + reduced [NADPH--hemoprotein reductase] + O2 = 11-oxo-beta-amyrin + oxidized [NADPH--hemoprotein reductase] + 2 H2O + H(+)
